Organism: Paraburkholderia phytofirmans (strain DSM 17436 / LMG 22146 / PsJN) (Burkholderia phytofirmans)

Sub-pathway: dUMP from dCTP (dUTP route)
Step 1 of 2: dCTP deaminase, gene dcd (Bphyt_1019), UniProt B2T181, EC 3.5.4.13
  dCTP + H2O + H(+) = dUTP + NH4(+) [RHEA:22680]
  Evidence for the pathway: by sequence model
Step 2 of 2: Deoxyuridine 5'-triphosphate nucleotidohydrolase, gene dut (Bphyt_3163), UniProt B2T6J1, EC 3.6.1.23
  dUTP + H2O = dUMP + diphosphate + H(+) [RHEA:10248]
  Cofactors: Mg(2+)
  Evidence for the pathway: by sequence model

Pathway: dUMP biosynthesis (pyrimidine metabolism) in Paraburkholderia phytofirmans (strain DSM 17436 / LMG 22146 / PsJN) (Burkholderia phytofirmans).
